Organism: Escherichia coli K-12 MG1655
General function: respiratory electron transport chain

Metabolites
Hydrogen sulfide; Menaquinol 6; Menaquinone; Thiosulfate

Gene Ontology
Function: electron carrier activity; integral component of membrane; plasma membrane; respiratory electron transport chain

Protein: Protein PhsC homolog (ydhU, b1670, UniProt P77409)